alpha-D-Kdo-(2->4)-alpha-D-Kdo-(2->6)-lipid A (H. pylori) (cpd46618) in ModelSEED biochemistry

formula C128H232N2O39P2, charge -6, mass 2485.178; SMILES CCCCCCCCCCCCCCCCCC(=O)O[C@H](CCCCCCCCCCCCC)CC(=O)N[C@H]1[C@H](OC[C@H]2O[C@H](OP(=O)([O-])[O-])[C@H](NC(=O)C[C@H](O)CCCCCCCCCCCCCCC)[C@@H](OC(=O)C[C@H](O)CCCCCCCCCCCCC)[C@@H]2O)O[C@H](CO[C@]2(C(=O)[O-])C[C@@H](O[C@]3(C(=O)[O-])C[C@@H](O)[C@@H](O)[C@@H]([C@H](O)CO)O3)[C@@H](O)[C@@H]([C@H](O)CO)O2)[C@@H](OP(=O)([O-])[O-])[C@@H]1OC(=O)C[C@@H](CCCCCCCCCCCCCCC)OC(=O)CCCCCCCCCCCCC; InChIKey DHVQQCKMQAJNNP-OFQBUTOVSA-H

Synonyms: (Kdo)2-lipid A (H. pylori); Kdo2-lipid A (H. pylori)

MetaCyc CPD2DNV-7

Formed in:
- Myristoyl-ACPs + alpha-Kdo-(2->4)-alpha-Kdo-(2->6)-(octadecanoyl)-lipid IVA (H. pylori) <=> ACP + alpha-D-Kdo-(2->4)-alpha-D-Kdo-(2->6)-lipid A (H. pylori) (rxn57569)
Consumed in:
- H2O + alpha-D-Kdo-(2->4)-alpha-D-Kdo-(2->6)-lipid A (H. pylori) <=> Phosphate + alpha-D-Kdo-(2->4)-alpha-D-Kdo-(2->6)-dephospho-lipid A (H. pylori) (rxn57360)